MNXR112445: 3alpha,21-dihydroxy-5alpha-pregnan-20-one:NADP+ 3-oxidoreductase (A-specific)

Reaction: 5alpha-dihydrodeoxycorticosterone (MNXM163690) + H(+) (MNXM1) + NADPH (MNXM738702) = NADP(+) (MNXM5) + 3alpha,21-dihydroxy-5alpha-pregnane-20-one (MNXM730973)
Mass and charge balanced.
Compounds:
- 5alpha-dihydrodeoxycorticosterone (MNXM163690; chebi:81468), C21H32O3, charge 0, SMILES C[C@]12CCC(=O)C[C@@H]1CC[C@@H]1[C@@H]2CC[C@]2(C)[C@@H](C(=O)CO)CC[C@@H]12
- H(+) (MNXM1; mnx:PROTON), H, charge 1, SMILES [H+]
- NADPH (MNXM738702; chebi:57783), C21H26N7O17P3, charge -4, SMILES NC(=O)C1=CN([C@@H]2O[C@H](COP(=O)([O-])OP(=O)([O-])OC[C@H]3O[C@@H](N4C=NC5=C4N=CN=C5N)[C@H](OP(=O)([O-])[O-])[C@@H]3O)[C@@H](O)[C@H]2O)C=CC1
- NADP(+) (MNXM5; chebi:58349), C21H25N7O17P3, charge -3, SMILES NC(=O)C1=CC=C[N+]([C@@H]2O[C@H](COP(=O)([O-])OP(=O)([O-])OC[C@H]3O[C@@H](N4C=NC5=C4N=CN=C5N)[C@H](OP(=O)([O-])[O-])[C@@H]3O)[C@@H](O)[C@H]2O)=C1
- 3alpha,21-dihydroxy-5alpha-pregnane-20-one (MNXM730973; chebi:34461), C21H34O3, charge 0, SMILES C[C@]12CC[C@@H](O)C[C@@H]1CC[C@@H]1[C@@H]2CC[C@]2(C)[C@@H](C(=O)CO)CC[C@@H]12
EC numbers: 1.1.1.213 (3alpha-hydroxysteroid dehydrogenase (Re-specific))

The same reaction in each source database:
- KEGG R08955 (3alpha,21-dihydroxy-5alpha-pregnan-20-one:NADP+ 3-oxidoreductase (A-specific)): 5alpha-Dihydrodeoxycorticosterone + NADPH + H+ <=> Allotetrahydrodeoxycorticosterone + NADP+
- ModelSEED rxn14176 (3alpha,21-dihydroxy-5alpha-pregnan-20-one:NADP+ 3-oxidoreductase (A-specific); 3alpha,21-dihydroxy-5alpha-pregnan-20-one:NADP+ 3-oxidoreductase(A-specific); R08955): NADPH + H+ + Allopregnane-21-ol-3,20-dione = NADP + 5-alpha-THDOC
